Organism: Homo sapiens

Complexes listed under this subunit:
1. [this subunit] x8 [PDB; PDB:4cpc]

Subunit: SYCP3